DPM1 (Homo sapiens): relations recorded in HumanCyc
Pathway Commons derived these pairs by rule from the database's reactions. Any PMIDs belong to those reactions, and may not test the pair.

DPM1 catalyses a step that follows the step catalysed by ALG10 [PMID 10835346]; ALG12 [PMID 10835346]; ALG3 [PMID 10835346]; ALG6 [PMID 10835346]; ALG8 [PMID 10835346]; ALG9 [PMID 10835346]; DOLK [PMID 10835346, 12213788, 17273964]; DOLPP1 [PMID 6243292, 10835346]; GMPPA [PMID 5946626, 9724629, 10642597, 10642602, 10835346, 11082198 and 3 more]; GMPPB [PMID 5946626, 9724629, 10642597, 10642602, 10835346, 11082198 and 3 more].
DPM1 catalyses a step that precedes the step catalysed by ALG12 [PMID 10835346]; ALG3 [PMID 10835346]; ALG9 [PMID 10835346].
DPM1 controls consumption of GDP-alpha-D-mannose(2-) [PMID 9724629, 10642597, 10642602, 10835346, 15669674, 19576565 and 1 more]; dolichyl phosphate [PMID 10835346].
DPM1 controls production of dolichyl D-mannosyl phosphate [PMID 10835346].
DPM1 is in a complex with DPM2 [PMID 10835346, 14681455, 28616799]; DPM3 [PMID 10835346, 14681455, 28616799].